# SLC22A15
Organism: Homo sapiens
Identifier: Q8IZD6
Protein name: Solute carrier family 22 member 15

Regulation collected from pathway and interaction resources:
- AR (Androgen receptor) regulates transcription of SLC22A15 [HTRIdb; PMID 20610535]

Intercellular roles and location: cell surface, plasma membrane, receptor, transmembrane, transporter